3-(4-azidobenzoyl)-6-hydroxy-2-(4-hydroxyphenyl)benzo(b)thiophene
Homo sapiens, Comparative Toxicogenomics Database, MeSH C067851

3-(4-azidobenzoyl)-6-hydroxy-2-(4-hydroxyphenyl)benzo(b)thiophene binds to protein:
- CFTR (PMID 10991979)
